a) The metabolic pathways found significant in ARDS with pathway impact ≥0.1
Metabolomics based predictive biomarker model of ARDS: A systemic measure of clinical hypoxemia. Akhila Viswan, et al. PLoS One. 2017;12(11):e0187545. PMC5667881, Fig 5

a) The metabolic pathways found significant in ARDS with pathway impact ≥0.1. b) The significant metabolites (in bold red color) interaction and associated biological process in ARDS substages is shown with their relative concentration in arbitrary units with respect to TSP in mild ARDS and moderate/severe ARDS.
